GIN4 (SGD:S000002915)
Organism: Saccharomyces cerevisiae S288C
Type: Gene Ontology causal activity model

Annotated activities:
- GIN4 acts in mitotic morphogenesis checkpoint signaling [mutant phenotype: PMID 9925642]
- GIN4 acts occurs in cellular bud neck septin ring [direct assay: PMID 38448162]
- GIN4 acts in cellular bud neck septin ring organization [mutant phenotype: PMID 28516085]
- GIN4 acts in septin ring assembly [mutant phenotype: PMID 9813093]
- GIN4 acts in budding cell bud growth [genetic interaction, mutant phenotype: PMID 15107529, PMID 9925642]
- GIN4 acts in regulation of protein localization to cell division site (input AIM44) [mutant phenotype: PMID 28148650]
- GIN4 has protein kinase activity [high throughput direct assay, sequence similarity: PMID 16319894, PMID 9813093]
Other statements:
- GIN4 (located in cellular bud neck) [direct assay: PMID 9813093]